Organism: Bacillus subtilis 168
Source: DBTBS 4.1
Positions: relative to the transcription start

Repressed targets (1):
- nprE, extracellular neutral metalloprotease: Honjo M, et al. (1990): DB HB

Regulon: PaiB regulon
24-kDa protein which seems to be essential for growth. This ORF2 (PaiB) seems to form an operon with ORF1 (PaiA). Both PaiA and PaiB are necessary for the pai phenotype: negative control of sporulation and degradative-enzyme production
Regulator gene: transcriptional regulator (regulates paiA expression)
